# (R)-Indenestrol A
KEGG compound C14546

[Properties]
- Formula: C18H18O2
- Exact mass: 266.1307
- Mol weight: 266.3343

[Cross-references]
- CAS: 115217-03-3
- PubChem: 17395546
- ChEBI: 34012
- NIKKAJI: J398.542C
